Possible Homo sapiens genes, matched automatically to the figure's text: RBM14, WDTC1

Caption: Pantothenate/coenzyme A biosynthetic pathway of M. tuberculosis. The boxes represent proteins that catalyze the respective reactions depicted by arrows. The series of reactions from pyruvate to pantoate are abbreviated by a triple arrow. The H37Rv genes that encode the proteins are shown in italics. Metabolites that were found to antagonize the antitubercular activity of PZA are shown in boldface.
Paper: Pantothenate and Pantetheine Antagonize the Antitubercular Activity of Pyrazinamide. Nicholas A. Dillon, et al. Antimicrob Agents Chemother. 2014 Dec;58(12):7258-7263. PMC4249577, F1
Pathway figure: Pantothenate/coenzyme A biosynthetic pathway of M
